Organism: Homo sapiens
Source: CORUM
Cell line: HCM cells
Purification: coimmunoprecipitation
Reference: PMID 28131915

Subunits (2):
- EP300 (EP300 lysine acetyltransferase): Histone acetyltransferase p300
- TP53 (tumor protein p53): Cellular tumor antigen p53

Complex: EP300-TP53 complex
Synonyms: p300-p53 complex
Functions: regulation of gene expression; cardiac muscle cell apoptotic process
